Pathway figure: Identification of upregulated pain signalling pathways in nerve terminals
Paper: Proteomic analysis of isolated nerve terminals from NaV1.9 knockout mice reveals pathways relevant for pain perception. Ankita Rawat, et al. Pain. 2025 Dec;166(12). PMC12617664, F7
Text mining of the figure suggests these Homo sapiens genes: DNM2, BIN1, DNM1, HCLS1, ARPC1A, ACTR3, ARPC2, MYO6, ARPC3, ARPC4, ARPC1B, DYNC1H1, EIF2A, TUBB4A, ITGAM, PIK3CA, EEF1AKMT2, EEF1D, GNAI2, LCMT1, PPP2CB, MAPK1, MAPK3, RPS6KA3, PPM1A, MAP2K3, DNAJC24, EEF2, EEF2K, EZR, ABCE1, CLIC5, RDX, MSN
Text mining of the figure suggests these Mus musculus genes: Dnm2, Bin1, Dnm1, Hcls1, Arpc1a, Actr3, Arpc2, Myo6, Arpc3, Arpc4, Arpc1b, Dync1h1, Eif2a, Tubb4a, Itgam, Pik3ca, Eef1akmt2, Eef1d, Gnai2, Lcmt1, Ppp2cb, Mapk1, Mapk3, Rps6ka3, Ppm1a, Map2k3, Pea15a, Dnajc24, Eef2, Eef2k, Ezr, Abce1, Clic5, Rdx, Msn

Caption: Identification of upregulated pain signalling pathways in nerve terminals. (A) Dot plot summarizing the top 20 Gene Ontology (GO) biological processes terms for upregulated proteins in peripheral nerve terminals of wild type relative to NaV1.9 KO mice. The x-axis represents the fold enrichment, and the y-axis represents the enriched pathway for biological processes. The colour scale indicates different thresholds of the P-value, and the size of the dot indicates the number of genes corresponding to each pathway (log2FC ≥ 1, q < 0.05). (B–F) STRING analysis of proteins upregulated in wild type relative to NaV1.9 KO nerve terminals. Each node represents a protein, and each edge represents an interaction including either physical or functional associations. Protein components relevant to MAPK/ERK pathway (B), Arp2/3 complex (C), cytoskeleton organisation (D and F), and translational machinery (E). Only interactions with the high confidence score (0.7) are shown. ERK, extracellular regulated kinase; KO, knockout; MAPK, mitogen-activated protein kinase
